Pathway figure: Physiological and Pathological Functions of PSAP
Paper: Prosaposin: A Multifaceted Protein Orchestrating Biological Processes and Diseases. Xin Li, et al. Cells. 2025 Aug;14(15). PMC12345702, F1

Caption: Physiological and Pathological Functions of PSAP. The C-terminus of PSAP interacts with Sortilin in the cell, transporting PSAP to the lysosome to activate Cathepsins, where it is hydrolyzed and processed by Cathepsins into four sphingolipid-activating proteins, known as Sap A–D. In terms of physiological functions, PSAP can promote synaptic growth and development through regulating α-synuclein (α-Syn) homeostasis. It inhibits cAMP/PKA signaling via binding to GPR37/GPR37L1 receptors, which plays a neuroprotective role in the nervous system. PSAP/Sap C binds to LRP receptors and Gα-coupled receptors to activate ERK, sphingosine kinase (SK), and PI3K/Akt signaling pathways, which inhibit TNFα expression and exert anti-apoptotic effects. PSAP may regulate M2 macrophage function and facilitate lysosomal antigen processing. PSAP also contributes to the regulation of the reproductive system: the C-terminal domain of PSAP interacts with Rhox5 via MAPK and PI3K/Akt signaling pathways, participating in prostasomal development, spermatogenesis, and regulation of fertilization capacity. In terms of pathological functions, PSAP inhibits Gaucher disease (GD). It affects the progression of degenerative diseases such as Parkinson’s disease (PD) and Alzheimer’s disease (AD), atherosclerosis (AS), and tumor development. Created with BioRender.com. (Arrows indicate promotive effects. Blunted arrows indicate inhibitory effects. Blue arrows and blue blunted arrows indicate the biological roles of PSAP. Red arrows and red blunted arrows indicate pathological roles of PSAP)
